Equation: D-glyceraldehyde 3-phosphate + NADP(+) + H2O = (2R)-3-phosphoglycerate + NADPH + 2 H(+)
Left side:
- D-glyceraldehyde 3-phosphate [D-glyceraldehyde 3-phosphate(2−)]: CHEBI:59776; formula C3H5O6P, charge -2; SMILES O=C[C@H](O)COP(=O)([O-])[O-]
- NADP(+) [NADP(3−)]: CHEBI:58349; formula C21H25N7O17P3, charge -3; SMILES NC(=O)c1ccc[n+]([C@@H]2O[C@H](COP(=O)([O-])OP(=O)([O-])OC[C@H]3O[C@@H](n4cnc5c(N)ncnc54)[C@H](OP(=O)([O-])[O-])[C@@H]3O)[C@@H](O)[C@H]2O)c1
- H2O [water]: CHEBI:15377; formula H2O, charge 0; SMILES O
Right side:
- (2R)-3-phosphoglycerate [3-phosphonato-D-glycerate(3−)]: CHEBI:58272; formula C3H4O7P, charge -3; SMILES O=C([O-])[C@H](O)COP(=O)([O-])[O-]
- NADPH [NADPH(4−)]: CHEBI:57783; formula C21H26N7O17P3, charge -4; SMILES NC(=O)C1=CN([C@@H]2O[C@H](COP(=O)([O-])OP(=O)([O-])OC[C@H]3O[C@@H](n4cnc5c(N)ncnc54)[C@H](OP(=O)([O-])[O-])[C@@H]3O)[C@@H](O)[C@H]2O)C=CC1
- 2 x H(+) [hydron]: CHEBI:15378; formula H, charge 1; SMILES [H+]
Reaction SMILES (left to right): [H]C(=O)[C@H](O)COP(=O)([O-])[O-].NC(=O)C1=CC=C[N+]([C@@H]2O[C@H](COP(=O)([O-])OP(=O)([O-])OC[C@H]3O[C@@H](N4C=NC5=C4N=CN=C5N)[C@H](OP(=O)([O-])[O-])[C@@H]3O)[C@@H](O)[C@H]2O)=C1.[H]O[H]>>O=C([O-])[C@H](O)COP(=O)([O-])[O-].NC(=O)C1=CN([C@@H]2O[C@H](COP(=O)([O-])OP(=O)([O-])OC[C@H]3O[C@@H](N4C=NC5=C4N=CN=C5N)[C@H](OP(=O)([O-])[O-])[C@@H]3O)[C@@H](O)[C@H]2O)C=CC1.[H+].[H+]
Status: approved, chemically balanced.
Specific form of: an aldehyde + NADP(+) + H2O = a carboxylate + NADPH + 2 H(+) (RHEA:11888)

Enzymes curated in Swiss-Prot (11 proteins, 11 organisms):
- Saccharolobus solfataricus (strain ATCC 35092 / DSM 1617 / JCM 11322 / P2) (Sulfolobus solfataricus): gapN-3 (Q97U30; experimental; PMID:15869466)
- Streptococcus equinus (Streptococcus bovis): gapN (Q3C1A6; experimental; PMID:16553827)
- Thermoproteus tenax: gapN (O57693; experimental; PMID:3121324, PMID:9497334)
- Apium graveolens (Celery): (Q9SNX8)
- Arabidopsis thaliana (Mouse-ear cress): ALDH11A3 (Q1WIQ6)
- Nicotiana plumbaginifolia (Leadwort-leaved tobacco) (Tex-Mex tobacco): GAPN (P93338)
- Pisum sativum (Garden pea) (Lathyrus oleraceus): GAPN (P81406)
- Scenedesmus vacuolatus (Green alga) (Coelastrella vacuolata): GapN (Q8VXQ7)
- Streptococcus mutans serotype c (strain ATCC 700610 / UA159): gapN (Q59931)
- Triticum aestivum (Wheat): GAPN (Q8LK61)
- Zea mays (Maize): GPN1 (Q43272)

Literature: PMID:9497334, PMID:3121324, PMID:15869466, PMID:11842090, PMID:15288789

Enzyme classification: EC 1.2.1.9, glyceraldehyde-3-phosphate dehydrogenase (NADP(+)); EC 1.2.1.90, glyceraldehyde-3-phosphate dehydrogenase [NAD(P)(+)]
Gene Ontology function: GO:0008886 glyceraldehyde-3-phosphate dehydrogenase (NADP+) (non-phosphorylating) activity
Cross-references: MetaCyc 1.2.1.9-RXN; MetaCyc RXN-15754; KEGG R01058
Rhea entry RHEA:14669.
